Complex: Crb1-Mupp1-Pals1-Mpp4 complex
Organism: Mus musculus
Source: CORUM 5.0

Subunits:
Crb1
Mpdz
Mpp4
Pals1